A human gene variant entry

## Variations
  mutations; OmimVar: 137030

## Networks
  Galactose degradation (nt06023)

## Diseases
  Galactosemia (H00070)

This variant is GALM deficiency.
KEGG variant 130589v1, Homo sapiens
Type: Loss of function
Gene: GALM  galactose mutarotase

## References
  Wada Y et al. Biallelic GALM pathogenic variants cause a novel type of galactosemia. Genet Med 21:1286-1294 (2019) doi:10.1038/s41436-018-0340-x
